Mtarc2 (MGI:MGI:1914497)
Organism: Mus musculus
Type: Gene Ontology causal activity model

Other statements:
- Mtarc2 (located in mitochondrial inner membrane) [high throughput direct assay: PMID 12865426]
- Mtarc2 (located in mitochondrion (part of brain)) [high throughput direct assay: PMID 14651853]
- Mtarc2 (located in mitochondrion (part of heart)) [high throughput direct assay: PMID 14651853]
- Mtarc2 (located in mitochondrion (part of liver)) [high throughput direct assay: PMID 14651853]
- Mtarc2 (located in mitochondrion (part of metanephros)) [high throughput direct assay: PMID 14651853]
- Mtarc2 (located in mitochondrion) [high throughput direct assay: PMID 18614015]